Organism: Oleidesulfovibrio alaskensis (strain ATCC BAA-1058 / DSM 17464 / G20) (Desulfovibrio alaskensis)

Sub-pathway: L-homocysteine from S-adenosyl-L-homocysteine
Step 1 of 1: Adenosylhomocysteinase, gene ahcY (Dde_3134), UniProt Q30WL8, EC 3.13.2.1
  S-adenosyl-L-homocysteine + H2O = L-homocysteine + adenosine [RHEA:21708]
  Cofactors: NAD(+)
  Location: Cytoplasm
  Evidence for the pathway: by sequence model

Pathway: L-homocysteine biosynthesis (amino-acid biosynthesis) in Oleidesulfovibrio alaskensis (strain ATCC BAA-1058 / DSM 17464 / G20) (Desulfovibrio alaskensis).
